Left side:
- itaconate [itaconate(2−)]: CHEBI:17240; formula C5H4O4, charge -2; SMILES C=C(CC(=O)[O-])C(=O)[O-]
- glutaryl-CoA [glutaryl-CoA(5−)]: CHEBI:57378; formula C26H37N7O19P3S, charge -5; SMILES CC(C)(COP(=O)([O-])OP(=O)([O-])OC[C@H]1O[C@@H](n2cnc3c(N)ncnc32)[C@H](O)[C@@H]1OP(=O)([O-])[O-])[C@@H](O)C(=O)NCCC(=O)NCCSC(=O)CCCC(=O)[O-]
Right side:
- itaconyl-CoA [itaconyl-CoA(5−)]: CHEBI:57381; formula C26H35N7O19P3S, charge -5; SMILES C=C(CC(=O)SCCNC(=O)CCNC(=O)[C@H](O)C(C)(C)COP(=O)([O-])OP(=O)([O-])OC[C@H]1O[C@@H](n2cnc3c(N)ncnc32)[C@H](O)[C@@H]1OP(=O)([O-])[O-])C(=O)[O-]
- glutarate [glutarate(2−)]: CHEBI:30921; formula C5H6O4, charge -2; SMILES O=C([O-])CCCC(=O)[O-]
Reaction SMILES (left to right): C=C(CC(=O)[O-])C(=O)[O-].CC(C)(COP(=O)([O-])OP(=O)([O-])OC[C@H]1O[C@@H](N2C=NC3=C2N=CN=C3N)[C@H](O)[C@@H]1OP(=O)([O-])[O-])[C@@H](O)C(=O)NCCC(=O)NCCSC(=O)CCCC(=O)[O-]>>C=C(CC(=O)SCCNC(=O)CCNC(=O)[C@H](O)C(C)(C)COP(=O)([O-])OP(=O)([O-])OC[C@H]1O[C@@H](N2C=NC3=C2N=CN=C3N)[C@H](O)[C@@H]1OP(=O)([O-])[O-])C(=O)[O-].O=C([O-])CCCC(=O)[O-]
Status: approved, chemically balanced.

Enzymes curated in Swiss-Prot (3 proteins, 3 organisms):
- Homo sapiens (Human): SUGCT, Succinyl-CoA:glutarate CoA-transferase (Q9HAC7; physiological direction left-to-right and right-to-left; experimental; PMID:23893049)
- Mus musculus (Mouse): Sugct, Succinyl-CoA:glutarate CoA-transferase (Q7TNE1; physiological direction left-to-right and right-to-left; by similarity)
- Rattus norvegicus (Rat): Sugct, Succinyl-CoA:glutarate CoA-transferase (Q68FU4; physiological direction left-to-right and right-to-left; by similarity)

Literature: PMID:23893049

These participants make up RHEA:81715: itaconate + glutaryl-CoA = itaconyl-CoA + glutarate
